C1b-C8x:*-*:C5a+N1b-C8y+N4x; C5a-C8y:O5a+*-*+C8y:C1b+C1c-C8x+C1c; C8y-C8y:C6a+*-*+C8y:C8x+C8y-C8x+C8y
KEGG reaction class RC00944 (atom-type changes at the reaction centre, the different atoms and the matched atoms)

Substrate-product pairs:
* 1-(2-Carboxyphenylamino)-1-deoxy-D-ribulose 5-phosphate / Indoleglycerol phosphate

Reactions:
* 1-(2-Carboxyphenylamino)-1-deoxy-D-ribulose 5-phosphate <=> Indoleglycerol phosphate + CO2 + H2O (R03508)

Pathways:
* Phenylalanine, tyrosine and tryptophan biosynthesis (rn00400)
* Metabolic pathways (rn01100)
* Biosynthesis of secondary metabolites (rn01110)
* Biosynthesis of amino acids (rn01230)

Orthologs:
* indole-3-glycerol phosphate synthase [EC:4.1.1.48] (K01609)
* anthranilate synthase / indole-3-glycerol phosphate synthase [EC:4.1.3.27 4.1.1.48] (K01656)
* indole-3-glycerol phosphate synthase / phosphoribosylanthranilate isomerase [EC:4.1.1.48 5.3.1.24] (K13498)
* anthranilate synthase / indole-3-glycerol phosphate synthase / phosphoribosylanthranilate isomerase [EC:4.1.3.27 4.1.1.48 5.3.1.24] (K13501)
